The Bicelle (Bicelle) Family (TC 8.D.5)
=======================================

Transporter Classification Database family. Class 8: Accessory Factors Involved in Transport; subclass 8.D: .

The Bicelle (Bicelle) Family Bicelles are detergent-stabilized phospholipid bilayer discs into which membrane proteins (MPs) can be reconstituted for biophysical studies. Poulos et al. 2015 reviewed advances and emerging concepts in employing bicelles for the crystallization and structure determination of MPs. They discuss variations of established procedures as well as alternative approaches, and they present a summary and analysis of the conditions used for bicelle-mediated MP crystallization.

Bicelles (Dürr et al. 2012) are obtained by thorough water mixing of long chain and short chain lipids that may take the form of membranous discs of 10-50 nm. Temperature-composition-hydration diagrams have been established for phosphatidylcholines, and they show limited domains of existence (Dufourc 2021). Bicelles can be doped with charged lipids, surfactants or with cholesterol and offer a wide variety of membranous platforms for structural biology. Internal dynamics as measured by solid-state NMR is similar to that of liposomes in their fluid phase. Parmar et al. 2016 have reviewed the use and applicability of bicelles and other artificial lipid matrices for the study of integral membrane proteiins. Small isotropic bicelles are versatile membrane mimetics, which, in contrast to micelles, provide a lipid bilayer and are at the same time suitable for solution-state NMR studies (Liebau et al. 2017).